Text mining of the figure suggests these Homo sapiens genes: FAS, CD14, TNF, TRAF6, TRAF2, DAXX, TAB2, ECSIT, PROC, PAK2, PAK1, NLK, ELK1, MAX, MEF2C, CDC25B, SRF, FOS

Caption: Genes of clusters 1 and 2 in MAPK signaling pathway. Red represents up-regulated, and green represents down-regulated. GF includes EGF and FGF9 in cluster 2; CACN includes CACNA1B, CACNA2D1, and CACNA2D2 in cluster 1; PTP represents PTPN5 in cluster 1; RasGRP represent RASGRP1 in cluster 1, RTK represents FGFR4 in cluster 2.
Paper: Identification of the Potential Key Genes and Pathways Involved in Lens Changes of High Myopia. Weixia Lai, et al. Int J Gen Med. 2022;15:2867-2875. PMC8922318, F5
Pathway figure: Identification of the Potential Key Genes and Pathways Involved in Lens Changes of High Myopia
